ENT5 (SGD:S000002560)
GO-CAM causal activity model. Organism: Saccharomyces cerevisiae S288C.

Annotated activities:
- ENT5 has clathrin binding; input CLC1 [direct assay: PMID 12483220]
- ENT5 acts in Golgi to endosome transport [mutant phenotype: PMID 12483220]
- ENT5 acts in early endosome to Golgi transport [genetic interaction: PMID 20658963]
- ENT5 acts in late endosome to vacuole transport via multivesicular body sorting pathway [mutant phenotype: PMID 15107463]
- ENT5 has phosphatidylinositol-3,5-bisphosphate binding [direct assay: PMID 15107463]
Other statements:
- ENT5 (located in cytoplasm) [high throughput direct assay: PMID 11914276]
- ENT5 (located in endosome) [direct assay: PMID 15107463]
- ENT5 (part of clathrin vesicle coat) [direct assay: PMID 12483220]